Rab27b (MGI:MGI:1931295)
Organism: Mus musculus
Type: Gene Ontology causal activity model

Annotated activities:
- Rab27b has protein binding; input Rph3al [PMID 12578829]
Other statements:
- Rab27b (located in Golgi apparatus) [PMID 14724135]